# DeoR regulon

Organism: Edwardsiella tarda EIB202
Source: RegPrecise 3
Regulator type: Transcription factor
Regulation mode: repressor
Size: 5 genes in 2 operons
Method: comparative genomics reconstruction; positions are relative to the first gene's start codon

Regulated operons:
Operon deoC-deoA-deoB-deoD
  Site: TGTTCAAATAATCACA at -104 (score 5.3)
  deoC (ETAE_0486): deoxyribose-phosphate aldolase
  deoA (ETAE_0487): thymidine phosphorylase
  deoB (ETAE_0488): phosphopentomutase
  deoD (ETAE_0489): purine-nucleoside phosphorylase
Operon nupC
  Site: TGCTATGCTAATCACA at -234 (score 4.5)
  nupC (ETAE_1141): nucleoside transporter, NUP family

Biological process: Deoxyribonucleoside utilization
Regulator family: DeoR
Regulator locus tag: ETAE_2261
Regulog: DeoR - Enterobacteriales
